# Lipoprotein
KEGG compound C01834

Pathways:
ABC transporters (map02010)

Cross-references:
PubChem: 4953
